MRPL18: pathway-derived functional interactions
Reactome functional interaction network. Organism: Homo sapiens.

MRPL18 is acted on by [catalysis, same complex, shared input] AURKAIP1, CHCHD1, DAP3, ERAL1, KGD4, MRPS10, MRPS11, MRPS12, MRPS14, MRPS15, MRPS16, MRPS17, MRPS18A, MRPS18B, MRPS18C, MRPS2, MRPS21, MRPS22, MRPS23, MRPS24, MRPS25, MRPS26, MRPS27, MRPS28, MRPS30, MRPS31, MRPS33, MRPS34, MRPS35, MRPS5, MRPS6, MRPS7, MRPS9, PTCD3.
MRPL18 is acted on by [catalysis, shared input] MTIF2, MTIF3.
MRPL18 is functionally linked, without direction, to [same complex, shared input] GFM1, GFM2, MRPL58, MRRF, MTRF1L, TUFM.
MRPL18 is functionally linked, without direction, to [same complex] GADD45GIP1, MRPL1, MRPL10, MRPL11, MRPL12, MRPL13, MRPL14, MRPL15, MRPL16, MRPL17, MRPL19, MRPL2, MRPL20, MRPL21, MRPL22, MRPL23, MRPL24, MRPL27, MRPL28, MRPL3, MRPL30, MRPL32, MRPL33, MRPL34, MRPL35, MRPL36, MRPL37, MRPL38, MRPL39, MRPL4, MRPL40, MRPL41, MRPL42, MRPL43, MRPL44, MRPL45, MRPL46, MRPL47, MRPL48, MRPL49, MRPL50, MRPL51, MRPL52, MRPL53, MRPL54, MRPL55, MRPL57, MRPL9, OXA1L.